One subsystem of Ankrah2021 - Genome scale metabolic model of Drosophila gut microbe Acetobacter pomorum (BioModels MODEL2002040003), a genome-scale metabolic model of Acetobacter pomorum: 7 reactions and 6 genes.

- Acetyl-CoA + L-Homoserine -> O Acetyl L homoserine + CoA in the cytoplasm. Homoserine O trans acetylase (EC 2.3.1.31), encoded by ApDm4_2682 or ApDm4_2683.
- O Acetyl L homoserine + Reduced thioredoxin + Thiosulfate -> Acetate + H+ + L-Homocysteine + Sulfite + Oxidized thioredoxin in the cytoplasm. Cysteine synthase  Selenide (EC 2.5.1.49), encoded by ApDm4_2269.
- 5-Methyltetrahydrofolate + L-Homocysteine -> H+ + L-Methionine + 5,6,7,8-Tetrahydrofolate in the cytoplasm. Methionine synthase (EC 2.1.1.13), encoded by ApDm4_1321 or ApDm4_1166.
- O Acetyl L homoserine + Hydrogen sulfide -> Acetate + H+ + L-Homocysteine in the cytoplasm. O acetylhomoserine  thiol  lyase (EC 2.5.1.49), encoded by ApDm4_2269.
- Hydrogen sulfide + O-Succinyl-L-homoserine -> H+ + L-Homocysteine + Succinate in the cytoplasm. O succinylhomoserine lyase  H2S (EC 2.5.1.48), encoded by ApDm4_2269.
- L-Cysteine + O-Succinyl-L-homoserine -> L-Cystathionine + H+ + Succinate in the cytoplasm. O-succinylhomoserine lyase (L-cysteine) (EC 2.5.1.48), encoded by ApDm4_2269.
- L-Cystathionine + H2O -> L-Homocysteine + Ammonium + Pyruvate in the cytoplasm. Cystathionine b-lyase (EC 4.4.1.8), encoded by ApDm4_0623.

Genes: ApDm4_0623, ApDm4_2682, ApDm4_2683, ApDm4_2269, ApDm4_1321, ApDm4_1166

Subsystem: Methionine biosynthesis